Mturn (MGI:MGI:1915485)
GO-CAM causal activity model. Organism: Mus musculus.

Annotated activities:
- Mturn has no recorded molecular function [GO_REF:0000015]
- Mturn acts causally upstream of or within neuron development [PMID 24095902]